benzo(b)fluoranthene
Rattus norvegicus, Comparative Toxicogenomics Database, MeSH C006703

Benzo(b)fluoranthene results in increased activity of protein:
- Ahr (PMID 25500124)
- Cyp1a1 (PMID 10190573)

Benzo(b)fluoranthene affects the expression of mRNA:
- Cyp1a1, Cyp1b1 (PMID 27099206)

Benzo(b)fluoranthene results in increased expression of mRNA:
- Cyp1a1 (PMID 17141280)
- Cyp1b1 (PMID 17961608)

Benzo(b)fluoranthene results in increased expression of protein:
- Ccna2 (PMID 17141280)

Interactions in context:
- AHR affects the reaction [benzo(b)fluoranthene results in increased activity of [CCNA2 protein binds to CDK2 protein]] (PMID 17141280)
- AHR affects the reaction [benzo(b)fluoranthene results in increased expression of CCNA2 protein] (PMID 17141280)
- AHR affects the reaction [benzo(b)fluoranthene results in increased expression of CYP1A1 mRNA] (PMID 17141280)
- AHR results in increased susceptibility to benzo(b)fluoranthene (PMID 17141280)
- benzo(b)fluoranthene binds to and results in increased activity of AHR protein (PMID 11525907, 12850102)
- [Benzo(a)pyrene co-treated with benzo(b)fluoranthene] affects the expression of ARFGAP1 mRNA (PMID 18711122)
- benzo(b)fluoranthene results in increased activity of [CCNA2 protein binds to CDK2 protein] (PMID 17141280)
- [Benzo(a)pyrene co-treated with benzo(b)fluoranthene] affects the expression of CCR2 mRNA (PMID 18711122)
- Benzo(a)pyrene promotes the reaction [benzo(b)fluoranthene results in increased expression of CYP1A1 mRNA] (PMID 18711122)
- benzo(b)fluoranthene affects the reaction [Benzo(a)pyrene affects the expression of CYP1A1 mRNA] (PMID 27099206)
- benzo(b)fluoranthene promotes the reaction [Benzo(a)pyrene results in increased expression of CYP1A1 mRNA] (PMID 18711122)
- [chrysene co-treated with benz(a)anthracene co-treated with benzo(b)fluoranthene] promotes the reaction [Benzo(a)pyrene results in increased expression of CYP1A1 mRNA] (PMID 37189300)
- [chrysene co-treated with Benzo(a)pyrene co-treated with benz(a)anthracene co-treated with benzo(b)fluoranthene] results in increased expression of CYP1A1 mRNA (PMID 37189300)
- [Benzo(a)pyrene co-treated with benzo(b)fluoranthene] affects the expression of CYP1A2 mRNA (PMID 18711122)
- [chrysene co-treated with Benzo(a)pyrene co-treated with benz(a)anthracene co-treated with benzo(b)fluoranthene] results in increased expression of CYP1A2 mRNA (PMID 37189300)
- [benz(a)anthracene co-treated with benzo(b)fluoranthene] promotes the reaction [chrysene promotes the reaction [Benzo(a)pyrene results in increased expression of CYP1B1 mRNA]] (PMID 37189300)
- benzo(b)fluoranthene affects the reaction [Benzo(a)pyrene affects the expression of CYP1B1 mRNA] (PMID 27099206)
- [chrysene co-treated with benz(a)anthracene co-treated with benzo(b)fluoranthene] promotes the reaction [Benzo(a)pyrene results in increased expression of CYP1B1 mRNA] (PMID 37189300)
- [chrysene co-treated with Benzo(a)pyrene co-treated with benz(a)anthracene co-treated with benzo(b)fluoranthene] results in increased expression of CYP1B1 mRNA (PMID 37189300)
- [Benzo(a)pyrene co-treated with benzo(b)fluoranthene] affects the expression of HSD11B1 mRNA (PMID 18711122)
- [Benzo(a)pyrene co-treated with benzo(b)fluoranthene] affects the expression of ID1 mRNA (PMID 18711122)
- [Benzo(a)pyrene co-treated with benzo(b)fluoranthene] affects the expression of ME1 mRNA (PMID 18711122)
- [Benzo(a)pyrene co-treated with benzo(b)fluoranthene] affects the expression of NQO1 mRNA (PMID 18711122)
- [Benzo(a)pyrene co-treated with benzo(b)fluoranthene] affects the expression of NUPR1 mRNA (PMID 18711122)
- [Benzo(a)pyrene co-treated with benzo(b)fluoranthene] affects the expression of PFKFB1 mRNA (PMID 18711122)
- [Benzo(a)pyrene co-treated with benzo(b)fluoranthene] affects the expression of PTGR1 mRNA (PMID 18711122)
- [Benzo(a)pyrene co-treated with benzo(b)fluoranthene] affects the expression of SLC16A1 mRNA (PMID 18711122)
- [Benzo(a)pyrene co-treated with benzo(b)fluoranthene] affects the expression of SMAD3 mRNA (PMID 18711122)
- [Benzo(a)pyrene co-treated with benzo(b)fluoranthene] affects the expression of SPP1 mRNA (PMID 18711122)
- [Benzo(a)pyrene co-treated with benzo(b)fluoranthene] affects the expression of SPTBN2 mRNA (PMID 18711122)
- [Benzo(a)pyrene co-treated with benzo(b)fluoranthene] affects the expression of TUBB5 mRNA (PMID 18711122)
